MIBiG BGC0000129: pyripyropene A

Organism: Aspergillus fumigatus Af293 (NCBI taxon 330879)
Biosynthetic class: PKS
Locus: CM000174.1, positions 3549063-3572141
Annotation: completeness unknown, quality questionable.

Compounds
- pyripyropene A: C31H37NO10, 583.2417 Da; SMILES [H][C@@]12C[C@H](OC(C)=O)[C@@]3(C)OC4=C([C@H](O)[C@]3([H])[C@@]1(C)CC[C@H](OC(C)=O)[C@@]2(C)COC(C)=O)C(=O)OC(=C4)C1=CN=CC=C1; database ids npatlas:NPA07480

Genes, in cluster order
- AFUA_6G13920 (EAL89229.1; 581 aa, - strand): adenylate-forming enzyme, putative. predicted role: biosynthetic, additional; domain order AMP-binding
- AFUA_6G13930 (EAL89230.2; 2445 aa, - strand): LovB-like polyketide synthase, putative. predicted role: biosynthetic; domain order PKS_KS(Iterative-KS) - PKS_AT - PKS_DH - PKS_KR - PKS_PP
- AFUA_6G13940 (EBA27371.1; 518 aa, + strand): cytochrome P450 monooxygenase, putative. predicted role: biosynthetic, additional; domains p450
- AFUA_6G13945 (EBA27372.1; 502 aa, + strand): cytochrome P450 monooxygenase, putative. predicted role: biosynthetic, additional; domains p450; EC 1.14.-.-
- AFUA_6G13950 (EAL89232.1; 241 aa, + strand): integral membrane protein
- AFUA_6G13970 (EAL89233.1; 465 aa, + strand): FAD-dependent monooxygenase (PaxM), putative. predicted role: other; EC 1.14.13.1
- AFUA_6G13980 (EAL89234.2; 320 aa, + strand): UbiA-like prenyltransferase, putative. predicted role: biosynthetic, additional; domains ubiA; EC 2.5.1.-
- AFUA_6G13990 (EAL89235.1; 510 aa, - strand): acetyltransferase, putative
- AFUA_6G14000 (EAL89236.1; 429 aa, + strand): toxin biosynthesis protein Tri7-like, putative

References: PMID 20861902